deltorphin II, Ala(2)-
Cyprinus carpio, Comparative Toxicogenomics Database, MeSH C060209

Deltorphin II, Ala(2)- results in decreased expression of mRNA:
- CXCR1, CXCR2 (PMID 18977430)
